# ATP5IF1 (ATP synthase inhibitory factor subunit 1)

Organism: Homo sapiens
Source: PhosphoSitePlus regulatory sites

Modified sites with a known effect (1):
- S39 phosphorylation: NVDRGAGsIREAGGA | domain IATP | function: molecular association, regulation | protein binding: ATP5A1 (disrupted); ATP5F1 (disrupted) | PMID 26387949; 30204502

Protein type: Inhibitor; Mitochondrial
UniProt: Q9UII2
